Vps11 (MGI:MGI:1918982)
Organism: Mus musculus
Type: Gene Ontology causal activity model

Annotated activities:
- Vps11 has protein binding; input Vps18 [PMID 14668490]
Other statements:
- Vps11 (located in actin filament) [PMID 14668490]
- Vps11 (located in early endosome) [PMID 14668490]